# Pigl, phosphatidylinositol glycan anchor biosynthesis, class L (Mus musculus)

Lipid-related gene in the LIPID MAPS Proteome Database (LMP006065). Gene ID 327942. UniProt Q5SX19.

Synonyms: Gm737
Alternate names: N-acetylglucosaminyl-phosphatidylinositol de-N-acetylase; PIG-L; phosphatidylinositol glycan, class L; phosphatidylinositol-glycan biosynthesis class L protein; ortholog of human and rat phosphatidylinositol glycan class L PIGL
Map Location: 11 B2 11
EC Number: 3.5.1.89
Catalytic Activity: 6-(N-acetyl-alpha-D-glucosaminyl)-1- phosphatidyl-1D-myo-inositol + H(2)O = 6-(alpha-D-glucosaminyl)-1- phosphatidyl-1D-myo-inositol + acetate.
Function: Involved in the second step of GPI biosynthesis. De-N- acetylation of N-acetylglucosaminyl-phosphatidylinositol (By similarity). {ECO:0000250}.
Pathway: Glycolipid biosynthesis; glycosylphosphatidylinositol- anchor biosynthesis.
Similarity: Belongs to the PIGL family. {ECO:0000305}.
Subcellular Location: Endoplasmic reticulum membrane {ECO:0000250}; Single-pass membrane protein {ECO:0000250}.
KEGG pathways: Glycosylphosphatidylinositol(GPI)-anchor biosynthesis; Metabolic pathways
Reactome pathways: Synthesis of glycosylphosphatidylinositol (GPI)
GO function: N-acetylglucosaminylphosphatidylinositol deacetylase activity (IEA)
GO process: GPI anchor biosynthetic process (IEA)
GO component: endoplasmic reticulum (IEA); integral component of membrane (IEA)
Domains: N-acetylglucosaminyl phosphatidylinositol deacetylase-related; Putative deacetylase LmbE-like domain